Relations of Homo sapiens SPA17 in Comparative Toxicogenomics Database, through Pathway Commons
This database curates links between chemicals and genes. Its gene-to-gene pairs are inferred by rule, often only because both genes are linked to the same chemical, so the cited papers may not show a direct effect.

SPA17 has its expression controlled by NOG [PMID 27188386].
SPA17 is affected by 17beta-hydroxy-5alpha-androstan-3-one [PMID 16631469]; 4,4'-sulfonyldiphenol [PMID 25912373]; CGP 52608 [PMID 28238834]; Manganese [PMID 17175027]; N(alpha)-methyl-L-tryptophan [PMID 31054353]; aflatoxin B1 [PMID 20106945]; cobalt dichloride [PMID 19376846, 24386269]; copper(II) sulfate [PMID 19549813]; cyclosporin A [PMID 20106945, 25562108]; dorsomorphin [PMID 27188386]; doxorubicin [PMID 29803840]; hydrogen peroxide [PMID 20044591]; isobutanol [PMID 29432896]; ivermectin [PMID 32959892]; leflunomide [PMID 28988120]; manganese(II) chloride [PMID 17175027]; methylmercury chloride [PMID 28001369]; perfluorooctanoic acid [PMID 36326898]; phenobarbital [PMID 19159669]; phenylmercury acetate [PMID 27188386]; quercetin [PMID 21632981]; quinolin-8-ol [PMID 21632981]; sodium arsenite [PMID 28595984, 34032870]; sunitinib [PMID 31533062]; trichostatin A [PMID 26272509, 27188386].
SPA17 is affected by urethane [PMID 28818685]; valproic acid [PMID 19101580, 21427059, 23179753, 25979313, 28001369, 29154799]; vorinostat [PMID 27188386].
SPA17 is in a complex with RORA.